# Phosphatidylethanolamine Biosynthesis PE(13M5/11M3) (SMP0030390, PW031272)

Organism: Homo sapiens
Category: Metabolite Pathway / Metabolic

## Reactions and transport
1. PC(13M5/11M3) + L-Serine => PS(13M5/11M3) + Choline; catalyst: Phosphatidylserine synthase 1 (PTDSS1); EC 2.7.8.-
2. PS(13M5/11M3) => PE(13M5/11M3) + Carbon dioxide; catalyst: Phosphatidylserine decarboxylase proenzyme (PISD)
3. Ethanolamine + Adenosine triphosphate => Adenosine diphosphate + Hydrogen Ion + O-Phosphoethanolamine; catalyst: Choline kinase alpha (CHKA); EC 2.7.1.82
4. Cytidine triphosphate + O-Phosphoethanolamine => CDP-Ethanolamine + Pyrophosphate; catalyst: Ethanolamine-phosphate cytidylyltransferase (PCYT2); EC 2.7.7.14
5. CDP-Ethanolamine + DG(13M5/11M3/0:0) => Cytidine monophosphate + PE(13M5/11M3); catalyst: Choline/ethanolaminephosphotransferase 1 (CEPT1)

## Linked pathways
Phosphatidylcholine Biosynthesis via PC(13M5/11M3)

## Proteins
Phosphatidylserine synthase 1 (PTDSS1, P48651); Phosphatidylserine decarboxylase proenzyme (PISD, Q9UG56); Ethanolamine-phosphate cytidylyltransferase (PCYT2, Q99447); Choline/ethanolaminephosphotransferase 1 (CEPT1, Q9Y6K0); Choline kinase alpha (CHKA, P35790)

## Metabolites
Adenosine diphosphate; Adenosine triphosphate; CDP-Ethanolamine; Carbon dioxide; Choline; Cytidine monophosphate; Cytidine triphosphate; DG(13M5/11M3/0:0); Ethanolamine; Hydrogen Ion; L-Serine; O-Phosphoethanolamine; PC(13M5/11M3); PE(13M5/11M3); PS(13M5/11M3); Pyrophosphate

## Summary
Phosphatidylethanolamines (PE) are a class of phospholipids that incorporate a phosphoric acid headgroup into a diacylglycerol backbone. They are the second most abundant phospholipid in eukaryotic cell membranes, and contrary to phosphatidylcholine, it is concentrated with phosphatidylserine in the cell membrane's inner leaflet. In Homo sapiens, there exist two phosphatidylethanolamine biosynthesis pathways. In the visualization, all enzymes that are dark green in colour are membrane-localized. The first pathway synthesizes phosphatidylethanolamine from ethanolamine via the Kennedy pathway. First, the cytosol-localized enzyme choline/ethanolamine kinase catalyzes the conversion of choline into phosphocholine. Second, choline-phosphate cytidylyltransferase, localized to the endoplasmic reticulum membrane, catalyzes the conversion of phosphocholine to CDP-choline. Last, choline/ethanolaminephosphotransferase catalyzes phosphatidylcholine biosynthesis from CDP-choline. It requires either magnesium or manganese ions as cofactors. Phosphatidylethanolamine is also synthesized from phosphatidylserine at the mitochondrial inner membrane by phosphatidylserine decarboxylase. Phosphatidylserine, itself, is synthesized using a base-exchange reaction with phosphatidylcholine. This reaction is catalyzed by phosphatidylserine synthase which is located in the endoplasmic reticulum membrane.

## References
PMID 22791820, PMID 10893425, PMID 19915674, PMID 1618328, PMID 16554811, PMID 15489334, PMID 9083101, PMID 14702039